Type: protein
Organism: Homo sapiens

Targets:
- [this protein] up-regulates the activity of MBD2/NuRD complex (complex) by binding. PMID 31659254
- [this protein] up-regulates the activity of MBD3/NuRD complex (complex) by binding. PMID 31659254

Regulator: ZNF774
Identifier: Q6NX45
Protein name: Zinc finger protein 774